Pathway figure: Mitochondrial biogenesis in neurons
Paper: Resveratrol-Mediated Regulation of Mitochondria Biogenesis-associated Pathways in Neurodegenerative Diseases: Molecular Insights and Potential Therapeutic Applications. Abdullah Shaito, et al. Curr Neuropharmacol. 2023 Apr 12;21(5). PMC10286596, F1
Possible Homo sapiens genes, matched automatically to the figure's text: SIRT1, MTIF3, MTIF2, POLRMT, TFB2M, POLG, TFAM, NRF1, TFB1M

Caption: Overview of mitochondrial biogenesis in neurons. PGC-1α/NRF-1/2/TFAM is the main regulatory pathway of mitochondrial biogenesis. Activated PGC-1α stimulates nuclear transcription factors NRF-1, NRF-2, ERR‐α and the final effector TFAM, which (along with TFB1M, and TFB2M) controls mtDNA transcription and replication. Increased AMP/ATP ratio triggers the PGC-1α/NRF-1/2/TFAM pathway via AMPK activation, which in turn phosphorylates PGC-1α. Elevated Ca2+ levels induce mitochondrial biogenesis via CaMK activation, CaMK phosphorylates p38-MAPK, activating PGC-1α. Increased NAD+/NADH ratio induces mitochondrial biogenesis via SIRT1 activation, deacetylating PGC-1α. Dashed lines are for translocation.
